Receptor: Q6GTR6
Organism: Mus musculus

Ligands in cell-cell communication lists:
- Cd80 (T-lymphocyte activation antigen CD80): listed by OmniPath ligrecextra; stimulation; PMID 17953528, 11279502, 21422170, 21530327, 17145710, 23954143, 20587542, 7545666, 21982860, 15610849, 31757674, 22437870, 10583602, 11279501
- Cd86 (T-lymphocyte activation antigen CD86): listed by OmniPath ligrecextra; stimulation; PMID 11279501, 21530327, 17145710, 25241761, 23954143, 12582153, 21982860, 12606712, 7694153, 12071705, 22437870, 7513726, 35999394, 9856951, 11976720, 10583602, 23223433, 11021528, 11162656
- Icoslg (ICOS ligand): listed by OmniPath ligrecextra; PMID 21530327, 32589946